Organism: Various betaproteobacteria
Source: RegPrecise 3
Regulator type: Transcription factor
Regulation mode: repressor
Genomes: Thiobacillus denitrificans (3 genes); Azoarcus sp. EbN1 (3 genes); Dechloromonas aromatica RCB (3 genes); Thauera sp. MZ1T (3 genes); Nitrosomonas europaea ATCC 19718 (3 genes); Chromobacterium violaceum ATCC 12472 (3 genes); Methylobacillus flagellatus KT (3 genes); Nitrosospira multiformis ATCC 25196 (2 genes); Laribacter hongkongensis HLHK9 (5 genes); Methylotenera mobilis JLW8 (3 genes)
Most common sites: TTAGCACTCCCAATGCGCGAGTGCTAA, TCAGCACTCTATGGCGGCGAGTGCTAA, TTAGCACTCGTTGGCAGTGAGTGCTAA, TTAGCACTCCAACGCCATGAGTGCTAA, TTAGCACTCTTATGCAGCGAGTGCTAA, TTAGCACTCACCGGCGACGAGTGCTAA

Regulated gene orthologs, most conserved first:
- groS (Heat shock protein 60 family co-chaperone GroES): 10 of 10 genomes (Tbd_0092, ebB35, Daro_0425, Tmz1t_1419, NE0027, CV4015, Mfla_0365, Nmul_A2345, LHK_01878, Mmol_0429)
- groL (Heat shock protein 60 family chaperone GroEL): 10 of 10 genomes (Tbd_0091, ebA1185, Daro_0426, Tmz1t_1420, NE0028, CV4014, Mfla_0364, Nmul_A2344, LHK_01877, Mmol_0428)
- rpoH (Heat shock response RNA polymerase sigma factor RpoH (Sigma 32)): 9 of 10 genomes (Tbd_0345, ebA4241, Daro_3837, Tmz1t_1062, NE0584, CV4206, Mfla_0702, LHK_00231, Mmol_1814)

Regulog: HrcA - Various betaproteobacteria
Biological process: Heat shock response
Effector: Heat shock
Regulator family: HrcA
